Curated chemical-gene interactions, Comparative Toxicogenomics Database
Organism: Mus musculus

Interactions in context:
- the compound inhibits the reaction [MIR34A mRNA results in decreased expression of ACADM mRNA] (PMID 23834033)
- the compound inhibits the reaction [Zearalenone results in decreased expression of ALDOA protein] (PMID 38159578)
- the compound inhibits the reaction [[uranyl acetate results in increased abundance of Uranium] which results in increased expression of BAX mRNA] (PMID 40372707)
- the compound inhibits the reaction [[uranyl acetate results in increased abundance of Uranium] which results in increased expression of BAX protein] (PMID 40372707)
- the compound inhibits the reaction [[Uranyl Nitrate results in increased abundance of Uranium] which results in increased expression of BAX mRNA] (PMID 40372707)
- the compound inhibits the reaction [[Uranyl Nitrate results in increased abundance of Uranium] which results in increased expression of BAX protein] (PMID 40372707)
- the compound inhibits the reaction [[uranyl acetate results in increased abundance of Uranium] which results in decreased expression of BCL2 mRNA] (PMID 40372707)
- the compound inhibits the reaction [[uranyl acetate results in increased abundance of Uranium] which results in decreased expression of BCL2 protein] (PMID 40372707)
- the compound inhibits the reaction [[Uranyl Nitrate results in increased abundance of Uranium] which results in decreased expression of BCL2 mRNA] (PMID 40372707)
- the compound inhibits the reaction [[Uranyl Nitrate results in increased abundance of Uranium] which results in decreased expression of BCL2 protein] (PMID 40372707)
- the compound inhibits the reaction [Aluminum Chloride results in decreased expression of BGLAP protein] (PMID 30292833)
- the compound inhibits the reaction [Aluminum Chloride results in increased expression of CASP1 protein modified form] (PMID 30292833)
- [the compound co-treated with Zearalenone] results in decreased expression of CAT protein (PMID 38159578)
- the compound inhibits the reaction [Zearalenone results in increased expression of CD36 mRNA] (PMID 38159578)
- the compound inhibits the reaction [Zearalenone results in increased expression of CD38 mRNA] (PMID 38159578)
- the compound inhibits the reaction [Zearalenone results in increased expression of CPT1A mRNA] (PMID 38159578)
- the compound inhibits the reaction [Zearalenone results in increased expression of DGAT1 mRNA] (PMID 38159578)
- the compound inhibits the reaction [Zearalenone results in increased expression of DGAT2 mRNA] (PMID 38159578)
- the compound inhibits the reaction [Zearalenone results in increased expression of ELOVL3 mRNA] (PMID 38159578)
- the compound inhibits the reaction [Zearalenone results in increased expression of FASN mRNA] (PMID 38159578)
- the compound inhibits the reaction [[uranyl acetate results in increased abundance of Uranium] which results in decreased expression of GJA1 mRNA] (PMID 40372707)
- the compound inhibits the reaction [[uranyl acetate results in increased abundance of Uranium] which results in decreased expression of GJA1 protein] (PMID 40372707)
- [Resveratrol co-treated with the compound] inhibits the reaction [RETN protein results in increased activity of GLB1 protein] (PMID 23827175)
- the compound inhibits the reaction [Carbon Tetrachloride results in increased expression of GPT protein] (PMID 34752167)
- the compound inhibits the reaction [butylbenzyl phthalate results in increased phosphorylation of H2AX protein] (PMID 36756972)
- the compound inhibits the reaction [[Uranyl Nitrate results in increased abundance of Uranium] which results in decreased expression of HK2 mRNA] (PMID 40372707)
- the compound inhibits the reaction [Aluminum Chloride results in increased expression of IL18 protein] (PMID 30292833)
- the compound inhibits the reaction [Zearalenone results in increased expression of IL18 mRNA] (PMID 38159578)
- the compound inhibits the reaction [Aluminum Chloride results in increased expression of IL1B protein] (PMID 30292833)
- the compound inhibits the reaction [Zearalenone results in increased expression of IL1B mRNA] (PMID 38159578)
- the compound inhibits the reaction [[Uranyl Nitrate results in increased abundance of Uranium] which results in decreased expression of LDHA mRNA] (PMID 40372707)
- the compound inhibits the reaction [[Uranyl Nitrate results in increased abundance of Uranium] which results in decreased expression of LDHA protein] (PMID 40372707)
- the compound inhibits the reaction [Zearalenone results in increased expression of LPIN1 protein] (PMID 38159578)
- the compound inhibits the reaction [Zearalenone results in increased phosphorylation of MAPK1 protein] (PMID 38159578)
- the compound inhibits the reaction [Zearalenone results in increased phosphorylation of MAPK3 protein] (PMID 38159578)
- the compound inhibits the reaction [MIR34A mRNA inhibits the reaction [NAMPT protein results in increased chemical synthesis of NAD]] (PMID 23834033)
- the compound inhibits the reaction [MIR34A mRNA results in decreased abundance of NAD] (PMID 23834033)
- the compound inhibits the reaction [MIR34A mRNA results in decreased expression of PPARA mRNA] (PMID 23834033)
- the compound inhibits the reaction [MIR34A mRNA results in decreased expression of PPARD mRNA] (PMID 23834033)
- the compound inhibits the reaction [Aluminum Chloride results in increased expression of NLRP3 protein] (PMID 30292833)
- the compound inhibits the reaction [[uranyl acetate results in increased abundance of Uranium] which results in decreased expression of OCLN mRNA] (PMID 40372707)
- the compound inhibits the reaction [[uranyl acetate results in increased abundance of Uranium] which results in decreased expression of OCLN protein] (PMID 40372707)
- [the compound co-treated with Cisplatin] results in decreased expression of PARP1 protein (PMID 34089817)
- the compound inhibits the reaction [Zearalenone results in increased expression of PARP1 mRNA] (PMID 38159578)
- the compound inhibits the reaction [[Uranyl Nitrate results in increased abundance of Uranium] which results in decreased expression of PCNA mRNA] (PMID 40372707)
- the compound inhibits the reaction [[Uranyl Nitrate results in increased abundance of Uranium] which results in decreased expression of PCNA protein] (PMID 40372707)
- the compound inhibits the reaction [Zearalenone results in decreased expression of PGK1 protein] (PMID 38159578)
- the compound inhibits the reaction [[Uranyl Nitrate results in increased abundance of Uranium] which results in decreased expression of PKM mRNA] (PMID 40372707)
- the compound inhibits the reaction [[Uranyl Nitrate results in increased abundance of Uranium] which results in decreased expression of PKM protein] (PMID 40372707)
- the compound inhibits the reaction [Zearalenone results in increased expression of PNPLA2 protein] (PMID 38159578)
- the compound inhibits the reaction [Zearalenone results in increased expression of PPARD mRNA] (PMID 38159578)
- the compound inhibits the reaction [Zearalenone results in increased expression of PPARG mRNA] (PMID 38159578)
- the compound inhibits the reaction [Zearalenone results in increased expression of SCD1 mRNA] (PMID 38159578)
- the compound inhibits the reaction [[uranyl acetate results in increased abundance of Uranium] which results in decreased expression of SHBG mRNA] (PMID 40372707)
- the compound inhibits the reaction [[uranyl acetate results in increased abundance of Uranium] which results in decreased expression of SHBG protein] (PMID 40372707)
- the compound inhibits the reaction [Zearalenone results in increased expression of SIRT1 mRNA] (PMID 38159578)
- the compound inhibits the reaction [Zearalenone results in decreased expression of SLC12A8 mRNA] (PMID 38159578)
- the compound inhibits the reaction [Zearalenone results in decreased expression of SOD1 protein] (PMID 38159578)
- [the compound co-treated with Zearalenone] results in decreased expression of SOD2 mRNA (PMID 38159578)
- the compound inhibits the reaction [[Uranyl Nitrate results in increased abundance of Uranium] which results in decreased expression of SOX9 mRNA] (PMID 40372707)
- the compound inhibits the reaction [[Uranyl Nitrate results in increased abundance of Uranium] which results in decreased expression of SOX9 protein] (PMID 40372707)
- the compound inhibits the reaction [Zearalenone results in increased expression of TNF mRNA] (PMID 38159578)
- the compound inhibits the reaction [Aluminum Chloride results in increased expression of TXNIP protein] (PMID 30292833)
- the compound inhibits the reaction [Zearalenone results in increased expression of UCP2 mRNA] (PMID 38159578)
- the compound inhibits the reaction [[Uranyl Nitrate results in increased abundance of Uranium] which results in decreased expression of WT1 mRNA] (PMID 40372707)
- the compound inhibits the reaction [[Uranyl Nitrate results in increased abundance of Uranium] which results in decreased expression of WT1 protein] (PMID 40372707)

Effects on cell and tissue processes:
- the compound inhibits the reaction [Cisplatin results in increased cell death], in Cochlea (PMID 34089817)
- the compound inhibits the reaction [Carbon Tetrachloride results in increased collagen fibril organization], in Liver (PMID 34752167)
- the compound inhibits the reaction [[Uranyl Nitrate results in increased abundance of Uranium] which results in decreased epididymis development], in Epididymis (PMID 40372707)
- the compound inhibits the reaction [[Uranyl Nitrate results in increased abundance of Uranium] which results in decreased flagellated sperm motility], in Seminiferous Tubules, Semen, Spermatozoa (PMID 40372707)
- the compound inhibits the reaction [Zearalenone results in increased inflammatory response], in Uterus (PMID 38159578)
- the compound inhibits the reaction [[Zearalenone affects lipid metabolic process] which results in increased abundance of Diglycerides], in Uterus (PMID 38159578)
- the compound inhibits the reaction [[Zearalenone affects lipid metabolic process] which results in increased abundance of Phosphatidylglycerols], in Uterus (PMID 38159578)
- the compound inhibits the reaction [Aluminum Chloride results in decreased NAD biosynthetic process], in Osteoblasts, Cell Line (PMID 30292833)
- the compound inhibits the reaction [[Carbon Tetrachloride affects NAD metabolic process] which results in decreased abundance of NAD], in Liver (PMID 34752167)
- the compound inhibits the reaction [[Cisplatin affects NAD metabolic process] which results in decreased abundance of NAD], in Cochlea (PMID 34089817)
- the compound inhibits the reaction [[Zearalenone affects NAD metabolic process] which results in decreased abundance of NAD], in Uterus (PMID 38159578)
- the compound inhibits the reaction [Aluminum Chloride results in increased negative regulation of alkaline phosphatase activity], in Osteoblasts, Cell Line (PMID 30292833)
- the compound inhibits the reaction [Aluminum Chloride results in increased negative regulation of cell population proliferation], in Osteoblasts, Cell Line (PMID 30292833)
- the compound inhibits the reaction [butylbenzyl phthalate results in increased negative regulation of mitochondrial membrane potential], in Ovary, Oocytes (PMID 36756972)
- the compound inhibits the reaction [butylbenzyl phthalate results in increased positive regulation of apoptotic process], in Ovary, Oocytes (PMID 36756972)
- the compound inhibits the reaction [Aluminum Chloride results in increased positive regulation of NLRP3 inflammasome complex assembly], in Osteoblasts, Cell Line (PMID 30292833)
- the compound inhibits the reaction [Aluminum Chloride results in increased positive regulation of reactive oxygen species biosynthetic process], in Osteoblasts, Cell Line (PMID 30292833)
- the compound inhibits the reaction [butylbenzyl phthalate results in increased positive regulation of reactive oxygen species biosynthetic process], in Ovary, Oocytes (PMID 36756972)
- the compound inhibits the reaction [[Zearalenone affects reactive oxygen species metabolic process] which results in increased abundance of Reactive Oxygen Species], in Plasma (PMID 38159578)
- [tris(chloroethyl)phosphate affects ribonucleotide metabolic process] which results in increased abundance of the compound, in Liver (PMID 35780845)
- the compound inhibits the reaction [[Uranyl Nitrate results in increased abundance of Uranium] which results in decreased seminiferous tubule development], in Seminiferous Tubules (PMID 40372707)
- the compound inhibits the reaction [[Uranyl Nitrate results in increased abundance of Uranium] which results in decreased Sertoli cell development], in Sertoli Cells (PMID 40372707)
- the compound inhibits the reaction [[Uranyl Nitrate results in increased abundance of Uranium] which results in decreased spermatogenesis], in Seminiferous Tubules, Semen, Spermatozoa (PMID 40372707)
- the compound inhibits the reaction [[[Uranyl Nitrate results in increased abundance of Uranium] which results in decreased testosterone secretion] which results in decreased secretion of Testosterone], in Serum (PMID 40372707)

Compound: Nicotinamide Mononucleotide (MeSH D009537)
